# Brovincamine fumarate (JAN)
KEGG drug D01656
Also called: Sabromin (TN)

## Properties
Formula: C21H25BrN2O3. C4H4O4
Exact mass: 548.1158
Mol weight: 549.41

## Efficacy
Antiglaucoma, Vasodilator, Calcium channel blocker

## Class
Cardiovascular agent
DG01575  Calcium channel blocker
DG03055  Vinca alkaloid, vasodilator

## Classification
Drug groups > Cardiovascular agent > DG01575  Calcium channel blocker > DG02931  Brovincamine
Drug groups > Cardiovascular agent > DG03055  Vinca alkaloid, vasodilator > DG02931  Brovincamine

## Comment
Vinca alkaloid derivative
Chemical structure group: DG02931

## Cross-references
CAS: 84964-12-5
PubChem: 7848719
ChEBI: 31309
LigandBox: D01656
J-GLOBAL: J245.491B
